# IV2Fuc-nLc4Cer
KEGG compound C22473
Also called: IV2-a-Fuc-nLc4Cer; Type IIH glycolipid; Fuc-alpha1->2Gal-beta1->4GlcNAc-beta1->3Gal-beta1->4Glc-beta1->1'Cer

[Properties]
  Formula: C51H89N2O27R

[Pathways]
  Glycosphingolipid biosynthesis - lacto and neolacto series (map00601)
  Metabolic pathways (map01100)

[Networks]
  Blood group carbohydrate antigen biosynthesis (nt06035)

[Comment]
  Same as: G00055

[Cross-references]
  PubChem: 497619832
